Regulated entity: TNFRSF14
Type: protein
Organism: Homo sapiens
Identifier: Q92956
Protein name: Tumor necrosis factor receptor superfamily member 14

Curated causal relations that act on it:
TNFSF14 (Tumor necrosis factor ligand superfamily member 14) up-regulates TNFRSF14 by binding.
  Evidence (PMID 10894944; Homo sapiens, lung): A member of the tumor necrosis factor (tnf) superfamily, human tnfsf14 (htnfsf14)/hvem-l (herpes virus entry mediator ligand) was isolated as a cellular ligand for hvem/tr2 and human lymphotoxin beta receptor (ltbetar). Tnfsf14 induces apoptosis and suppresses tumor formation